D-xylulose reductase (XYL2, YLR070C, UniProt Q07993); also called Xylitol dehydrogenase, XDH

Organism: Saccharomyces cerevisiae S288C
EC: 1.1.1.9
General function: Involved in zinc ion binding
Specific function: Xylitol + NAD(+) = D-xylulose + NADH

Reactions:
D-Xylitol + NAD => NADH + hydron + D-Xylulose
NAD + Xylitol => NADH + D-Xylulose + hydron

Pathways:
xylitol degradation (PW002433); Pentose and glucuronate interconversions (ec00040)

Metabolites:
NAD; NADH; D-Xylulose; D-Xylitol; NAD(+); Xylitol; hydron

Gene Ontology:
Function: binding; ion binding; cation binding; metal ion binding; transition metal ion binding; oxidoreductase activity; zinc ion binding; catalytic activity
Process: oxidation reduction; metabolic process

References:
PMID 9169871, PMID 10486580